Mgme1 (MGI:MGI:1921778)
Organism: Mus musculus
Type: Gene Ontology causal activity model

Other statements:
- Mgme1 (located in mitochondrion) [high throughput direct assay: PMID 18614015]